Regulatory module: Module M37: transport
Species: Bacillus subtilis subsp. subtilis str. 168
Database: Abasy Atlas
Enriched processes: transport (GO:0006810, q = 3.3e-04)
Method: natural decomposition of the regulatory network into locally independent modules

Genes:
- BSU_CDS_3119273
- ytrA: GntR family transcriptional regulator
- ytrB: ABC transporter ATP-binding protein
- ytrC: ABC transporter permease
- ytrD: ABC transporter permease
- ytrE: ABC transporter ATP-binding protein
- ytrF: ABC transporter permease
- ywoB: hypothetical protein
- ywoC: isochorismatase
- ywoD: MFS transporter
